A compound

## Properties
Formula: C12H10O3
Exact mass: 202.0630
Mol weight: 202.21

## Reactions
5-Methyl-1-naphthoate + NADPH + H+ + Oxygen <=> this compound + NADP+ + H2O (R10725, EC 1.14.13.189)
S-Adenosyl-L-methionine + this compound <=> S-Adenosyl-L-homocysteine + 3-Methoxy-5-methyl-1-naphthoate (R10962, EC 2.1.1.302)

## Classification
Lipids > PK  Polyketides > PK13 Aromatic polyketides > PK1302 Naphthalenes and naphthoquinones

Name of this compound: 3-Hydroxy-5-methyl-1-naphthoate
KEGG compound C20805

## Cross-references
PubChem: 254741272
